Glutathione metabolism

Organism: Plasmodium falciparum 3D7
Source: Malaria Parasite Metabolic Pathways (MPMP)

Roles in the map and the genes that fill them:
- gamma-glutamylcysteine synthetase (EC 6.3.2.2): PF3D7_0918900
- glutaredoxin (EC 1.8.4.2): PF3D7_0306300 (glutaredoxin 1); PF3D7_0606900 (glutaredoxin-like protein)
- glutathione reductase (EC 1.8.1.7): PF3D7_1419800
- glutathione S-transferase (EC 2.5.1.18): PF3D7_1419300
- glutathione synthetase (EC 6.3.2.3): PF3D7_0512200
- glutathione-homocystine transhydrogenase (EC 1.8.4.1): PF3D7_0626100 (oxidoreductase, short-chain dehydrogenase family, putative)
- MRP (EC 3.6.3.44): PF3D7_0112200 (multidrug resistance-associated protein 1 MRP1); PF3D7_1229100 (multidrug resistance-associated protein 2, MRP2)
- Plrx: PF3D7_0303600 (plasmoredoxin)
- thioredoxin-like mero protein: PF3D7_1104400
- thioredoxin-like protein, putative: PF3D7_0529100
- Trx: PF3D7_0717900 (thioredoxin-like protein); PF3D7_0916100 (thioredoxin 3); PF3D7_0919300 (thioredoxin-like protein 1, putative); PF3D7_0925500 (thioredoxin-like protein 2); PF3D7_1006600 (phosducin-like protein, putative); PF3D7_1230100 (thioredoxin-like associated protein 1, putative); PF3D7_1345100 (thioredoxin 2); PF3D7_1457200 (thioredoxin 1)

Category: Biochemistry > Redox Metabolism
